Organism: Homo sapiens

Complexes listed under this subunit:
- [this subunit] x4 [PDB; PDB:9bao, PDB:9ban]

Subunit: AMH